Reaction: a (2E,7Z)-hexadeca-2,7-dienoyl-[acp] + H2O = a (3R,7Z)-3-hydroxy-hexadec-7-enoyl-[acp]
Mass and charge balanced.
Compounds:
- a (2E,7Z)-hexadeca-2,7-dienoyl-[acp] (MNXM147900; metacycM:2E-7Z-hexadeca-2-7-dienoyl-ACPs), C30H51N3O9PS*2, charge -1, SMILES [*]N[C@@H](COP(=O)([O-])OCC(C)(C)[C@@H](O)C(=O)NCCC(=O)NCCSC(=O)/C=C/CCC/C=C\CCCCCCCC)C([*])=O
- H2O (WATER; mnx:WATER), H2O, charge 0, SMILES [H]O[H]
- a (3R,7Z)-3-hydroxy-hexadec-7-enoyl-[acp] (MNXM147903; metacycM:3R-7Z-3-hydroxy-hexadec-7-enoyl-ACPs), C30H53N3O10PS*2, charge -1, SMILES [*]N[C@@H](COP(=O)([O-])OCC(C)(C)[C@@H](O)C(=O)NCCC(=O)NCCSC(=O)C[C@H](O)CCC/C=C\CCCCCCCC)C([*])=O

The same reaction in each source database:
- MetaCyc: a (3R,7Z)-3-hydroxy-hexadec-7-enoyl-[acp] => a (2E,7Z)-hexadeca-2,7-dienoyl-[acp] + H2O
- ModelSEED: 3R-7Z-3-hydroxy-hexadec-7-enoyl-ACPs = H2O + 2E-7Z-hexadeca-2-7-dienoyl-ACPs

Names: 3-hydroxyacyl-[acyl-carrier-protein] dehydratase
EC numbers: 4.2.1.59 (3-hydroxyacyl-[acyl-carrier-protein] dehydratase)
Source identifiers: MetaCyc RXN-16623, ModelSEED rxn45433
MetaNetX MNXR120243
